Curated model of A. baumannii ATCC 19606 (BioModels MODEL2406250008): Pyruvate metabolism; rn00710 Carbon fixation in photosynthetic organisms; rn01100 Metabolic pathways; rn01120 Microbial metabolism in diverse environments; rn01200 Carbon metabolism
Organism: Acinetobacter baumannii ATCC 19606 = CIP 70.34 = JCM 6841
2 reactions and 2 genes.

1. (S)-malate:NAD+ oxidoreductase (decarboxylating) (R00214), EC 1.1.1.38, 1.1.1.39
   (S)-Malate + NAD+ => Pyruvate + CO2 + NADH + H+  (cytoplasm)
   Genes: PROKKA_00964 or PROKKA_02211

2. (S)-Malate:NADP+ oxidoreductase(oxaloacetate-decarboxylating) (R00216), EC 1.1.1.40
   (S)-Malate + NADP+ => Pyruvate + CO2 + NADPH + H+  (cytoplasm)
   Genes: PROKKA_00964 or PROKKA_02211

Genes: PROKKA_00964, PROKKA_02211